Organism: Coxiella burnetii (strain RSA 493 / Nine Mile phase I)

Member: 7-cyano-7-deazaguanine synthase, gene queC (CBU_2083), UniProt Q83A28, EC 6.3.4.20
  7-carboxy-7-carbaguanine + NH4(+) + 2 ATP => 7-cyano-7-carbaguanine + 2 AMP + 2 diphosphate + 2 H(+) [RHEA:27982]
  7-carboxy-7-carbaguanine + ATP + H(+) => 7-carboxyadenylyl-7-carbaguanine + diphosphate [RHEA:85175]
  7-carboxyadenylyl-7-carbaguanine + NH4(+) => 7-amido-7-carbaguanine + AMP + 2 H(+) [RHEA:85179]
  7-amido-7-carbaguanine + ATP => 7-iminomethyladenylyl-7-carbaguanine + diphosphate [RHEA:85183]
  7-iminomethyladenylyl-7-carbaguanine => 7-cyano-7-carbaguanine + AMP + H(+) [RHEA:85187]
  Cofactors: Zn(2+)
  Function: Catalyzes the ATP-dependent conversion of 7-carboxy-7-deazaguanine (CDG) to 7-cyano-7-deazaguanine (preQ(0)).
  Evidence for the pathway: by sequence model

Pathway: 7-cyano-7-deazaguanine biosynthesis (purine metabolism) in Coxiella burnetii (strain RSA 493 / Nine Mile phase I).
